Allobarbital (USAN/INN)
KEGG drug D02817

## Properties
* Formula: C10H12N2O3
* Exact mass: 208.0848
* Mol weight: 208.21

## Efficacy
* Sedative-hypnotic

## Interactions
* Drug interaction

## Class
* Neuropsychiatric agent
* DG01837  Barbiturate sedative-hypnotics

## Classification
* Anatomical Therapeutic Chemical (ATC) classification > N NERVOUS SYSTEM > N05 PSYCHOLEPTICS > N05C HYPNOTICS AND SEDATIVES > N05CA Barbiturates, plain > N05CA21 Allobarbital
* Drug groups > Neuropsychiatric agent > DG01837  Barbiturate sedative-hypnotics
* Narcotics and psychotropics in Japan [br08308.html] > Psychotropics by Cabinet order Article 3 (78 substances)

## Comment
* Barbiturates
* ATC code: N05CA21

## Cross-references
* CAS: 52-43-7
* PubChem: 17396975
* LigandBox: D02817
* J-GLOBAL: J4.549G
